Reaction: a reduced two electron carrier (MNXM36) + a 2-oxo acid = a (2R)-2-hydroxycarboxylate (MNXM729443) + Acceptor (MNXM8975)
Not balanced or not checked.
Compounds:
- a reduced two electron carrier (MNXM36; metacycM:Donor-H2), H4*, charge 0, SMILES [H][*]([H])([H])[H]
- a 2-oxo acid (named as in the source reaction)
- a (2R)-2-hydroxycarboxylate (MNXM729443; chebi:58314), C2H2O3*, charge -1, SMILES [*][C@@H](O)C(=O)[O-]
- Acceptor (MNXM8975; keggC:C00028)

The same reaction in each source database:
- MetaCyc: a (2R)-2-hydroxyfatty acid + an oxidized electron carrier <= a 2-oxo carboxylate + a reduced two electron carrier

Names: 2-oxo-acid reductase
EC numbers: 1.1.99.30 (2-oxo-acid reductase)
Source identifiers: MetaCyc 1.1.99.30-RXN
MetaNetX MNXR114908
